AVO1 and TSC11 scaffold the TORC2 complex
Organism: Saccharomyces cerevisiae S288C
Type: Gene Ontology causal activity model

Activities:
1. molecular adaptor activity, enabled by AVO1 [mutant phenotype: PMID 16002396]
   input: CPX-1717 [PMID 16002396]
2. molecular adaptor activity, enabled by TSC11 [mutant phenotype: PMID 16002396]
   input: CPX-1717 [PMID 16002396]
3. protein serine/threonine kinase activator activity, enabled by LST8 [mutant phenotype: PMID 16002396]
   input: TOR2 [PMID 16002396]

Gene products: AVO1, CPX-1717, LST8, TOR2, TSC11